Equation: a 7-O-hydroxy-flavonol + UDP-alpha-D-glucose = a flavonol 7-O-beta-D-glucoside + UDP + H(+)
Left side:
- a 7-O-hydroxy-flavonol [7-hydroxyflavonol]: CHEBI:52267; formula C15H3O4R7, charge 0; SMILES *c1cc(-c2oc3c(*)c(O)c(*)c(*)c3c(=O)c2O)c(*)c(*)c1*
- UDP-alpha-D-glucose [UDP-α-D-glucose(2−)]: CHEBI:58885; formula C15H22N2O17P2, charge -2; SMILES O=c1ccn([C@@H]2O[C@H](COP(=O)([O-])OP(=O)([O-])O[C@H]3O[C@H](CO)[C@@H](O)[C@H](O)[C@H]3O)[C@@H](O)[C@H]2O)c(=O)[nH]1
Right side:
- a flavonol 7-O-beta-D-glucoside [flavonol 7-O-β-D-glucoside]: CHEBI:52144; formula C21H13O9R7, charge 0; SMILES *c1cc(-c2oc3c(*)c(O[C@@H]4O[C@H](CO)[C@@H](O)[C@H](O)[C@H]4O)c(*)c(*)c3c(=O)c2O)c(*)c(*)c1*
- UDP [UDP(3−)]: CHEBI:58223; formula C9H11N2O12P2, charge -3; SMILES O=c1ccn([C@@H]2O[C@H](COP(=O)([O-])OP(=O)([O-])[O-])[C@@H](O)[C@H]2O)c(=O)[nH]1
- H(+) [hydron]: CHEBI:15378; formula H, charge 1; SMILES [H+]
Reaction SMILES (left to right): *C1=C(*)C(*)=C(*)C(C2=C(O)C(=O)C3=C(O2)C(*)=C(O)C(*)=C3*)=C1.O=C1C=CN([C@@H]2O[C@H](COP(=O)([O-])OP(=O)([O-])O[C@H]3O[C@H](CO)[C@@H](O)[C@H](O)[C@H]3O)[C@@H](O)[C@H]2O)C(=O)N1>>*C1=C(*)C(*)=C(*)C(/C2=C(\O)C(=O)C3=C(*)C(*)=C(O[C@@H]4O[C@H](CO)[C@@H](O)[C@H](O)[C@H]4O)C(*)=C3O2)=C1.O=C1C=CN([C@@H]2O[C@H](COP(=O)([O-])OP(=O)([O-])[O-])[C@@H](O)[C@H]2O)C(=O)N1.[H+]
Status: approved, chemically balanced.

Enzymes curated in Swiss-Prot (6 proteins, 1 organisms):
- Arabidopsis thaliana (Mouse-ear cress): UGT74F1 (O22820; experimental; PMID:15352060); UGT71C1 (O82381; experimental; PMID:15352060); UGT76E12 (Q94AB5; experimental; PMID:15352060); UGT73B2 (Q94C57; experimental; PMID:14697269); UGT89B1 (Q9C9B0; experimental; PMID:15352060); UGT71C4 (Q9LML6; experimental; PMID:15352060)

Literature: PMID:9167271, PMID:14697269

Enzyme classification: EC 2.4.1.237, flavonol 7-O-beta-glucosyltransferase
Gene Ontology function: GO:0033836 flavonol 7-O-beta-glucosyltransferase activity
Cross-references: MetaCyc 2.4.1.237-RXN; KEGG R07338
Rhea entry RHEA:23164.
